Organism: Homo sapiens

Regulation collected from pathway and interaction resources:
- TRIM24 (Transcription intermediary factor 1-alpha) acts on [this gene product] [HINT, HPRD, IntAct, PhosphoPoint; PMID 12096914, 21531907, 26496610, 35271311]
- ABL1 (Tyrosine-protein kinase ABL1) acts on [this gene product] [PhosphoSite; PMID 30177833]
- BIRC6+RPS27A complex activates [this gene product] [SIGNOR; PMID 34199813]
- BIRC6+UBA52 complex activates [this gene product] [SIGNOR; PMID 34199813]
- BIRC6+UBB complex activates [this gene product] [SIGNOR; PMID 34199813]
- BIRC6+UBC complex activates [this gene product] [SIGNOR; PMID 34199813]
- RPS27A+UBE2A complex activates [this gene product] [SIGNOR; PMID 34199813]
- RPS27A+UBE2B complex activates [this gene product] [SIGNOR; PMID 34199813]
- RPS27A+UBE2C complex activates [this gene product] [SIGNOR; PMID 34199813]
- RPS27A+UBE2D1 complex activates [this gene product] [SIGNOR; PMID 34199813]
- RPS27A+UBE2D2 complex activates [this gene product] [SIGNOR; PMID 34199813]
- RPS27A+UBE2D3 complex activates [this gene product] [SIGNOR; PMID 34199813]
- RPS27A+UBE2D4 complex activates [this gene product] [SIGNOR; PMID 34199813]
- RPS27A+UBE2E1 complex activates [this gene product] [SIGNOR; PMID 34199813]
- RPS27A+UBE2E2 complex activates [this gene product] [SIGNOR; PMID 34199813]
- RPS27A+UBE2E3 complex activates [this gene product] [SIGNOR; PMID 34199813]
- RPS27A+UBE2G1 complex activates [this gene product] [SIGNOR; PMID 34199813]
- RPS27A+UBE2G2 complex activates [this gene product] [SIGNOR; PMID 34199813]
- RPS27A+UBE2H complex activates [this gene product] [SIGNOR; PMID 34199813]
- RPS27A+UBE2I complex activates [this gene product] [SIGNOR; PMID 34199813]
- RPS27A+UBE2J1 complex activates [this gene product] [SIGNOR; PMID 34199813]
- RPS27A+UBE2J2 complex activates [this gene product] [SIGNOR; PMID 34199813]
- RPS27A+UBE2K complex activates [this gene product] [SIGNOR; PMID 34199813]
- RPS27A+UBE2L3 complex activates [this gene product] [SIGNOR; PMID 34199813]
- RPS27A+UBE2L5 complex activates [this gene product] [SIGNOR; PMID 34199813]
- RPS27A+UBE2L6 complex activates [this gene product] [SIGNOR; PMID 34199813]
- RPS27A+UBE2M complex activates [this gene product] [SIGNOR; PMID 34199813]
- RPS27A+UBE2N complex activates [this gene product] [SIGNOR; PMID 34199813]
- RPS27A+UBE2NL complex activates [this gene product] [SIGNOR; PMID 34199813]
- RPS27A+UBE2Q1 complex activates [this gene product] [SIGNOR; PMID 34199813]
- RPS27A+UBE2Q2 complex activates [this gene product] [SIGNOR; PMID 34199813]
- RPS27A+UBE2R2 complex activates [this gene product] [SIGNOR; PMID 34199813]
- RPS27A+UBE2S complex activates [this gene product] [SIGNOR; PMID 34199813]
- RPS27A+UBE2T complex activates [this gene product] [SIGNOR; PMID 34199813]
- RPS27A+UBE2U complex activates [this gene product] [SIGNOR; PMID 34199813]
- RPS27A+UBE2V1 complex activates [this gene product] [SIGNOR; PMID 34199813]
- RPS27A+UBE2V2 complex activates [this gene product] [SIGNOR; PMID 34199813]
- RPS27A+UBE2W complex activates [this gene product] [SIGNOR; PMID 34199813]
- RPS27A+UBE2Z complex activates [this gene product] [SIGNOR; PMID 34199813]
- UBA52+UBE2A complex activates [this gene product] [SIGNOR; PMID 34199813]
- UBA52+UBE2B complex activates [this gene product] [SIGNOR; PMID 34199813]
- UBA52+UBE2C complex activates [this gene product] [SIGNOR; PMID 34199813]
- UBA52+UBE2D1 complex activates [this gene product] [SIGNOR; PMID 34199813]
- UBA52+UBE2D2 complex activates [this gene product] [SIGNOR; PMID 34199813]
- UBA52+UBE2D3 complex activates [this gene product] [SIGNOR; PMID 34199813]
- UBA52+UBE2D4 complex activates [this gene product] [SIGNOR; PMID 34199813]
- UBA52+UBE2E1 complex activates [this gene product] [SIGNOR; PMID 34199813]
- UBA52+UBE2E2 complex activates [this gene product] [SIGNOR; PMID 34199813]
- UBA52+UBE2E3 complex activates [this gene product] [SIGNOR; PMID 34199813]
- UBA52+UBE2G1 complex activates [this gene product] [SIGNOR; PMID 34199813]
- UBA52+UBE2G2 complex activates [this gene product] [SIGNOR; PMID 34199813]
- UBA52+UBE2H complex activates [this gene product] [SIGNOR; PMID 34199813]
- UBA52+UBE2I complex activates [this gene product] [SIGNOR; PMID 34199813]
- UBA52+UBE2J1 complex activates [this gene product] [SIGNOR; PMID 34199813]
- UBA52+UBE2J2 complex activates [this gene product] [SIGNOR; PMID 34199813]
- UBA52+UBE2K complex activates [this gene product] [SIGNOR; PMID 34199813]
- UBA52+UBE2L3 complex activates [this gene product] [SIGNOR; PMID 34199813]
- UBA52+UBE2L5 complex activates [this gene product] [SIGNOR; PMID 34199813]
- UBA52+UBE2L6 complex activates [this gene product] [SIGNOR; PMID 34199813]
- UBA52+UBE2M complex activates [this gene product] [SIGNOR; PMID 34199813]
- UBA52+UBE2N complex activates [this gene product] [SIGNOR; PMID 34199813]
- UBA52+UBE2NL complex activates [this gene product] [SIGNOR; PMID 34199813]
- UBA52+UBE2Q1 complex activates [this gene product] [SIGNOR; PMID 34199813]
- UBA52+UBE2Q2 complex activates [this gene product] [SIGNOR; PMID 34199813]
- UBA52+UBE2R2 complex activates [this gene product] [SIGNOR; PMID 34199813]
- UBA52+UBE2S complex activates [this gene product] [SIGNOR; PMID 34199813]
- UBA52+UBE2T complex activates [this gene product] [SIGNOR; PMID 34199813]
- UBA52+UBE2U complex activates [this gene product] [SIGNOR; PMID 34199813]
- UBA52+UBE2V1 complex activates [this gene product] [SIGNOR; PMID 34199813]
- UBA52+UBE2V2 complex activates [this gene product] [SIGNOR; PMID 34199813]
- UBA52+UBE2W complex activates [this gene product] [SIGNOR; PMID 34199813]
- UBA52+UBE2Z complex activates [this gene product] [SIGNOR; PMID 34199813]
- UBB+UBE2A complex activates [this gene product] [SIGNOR; PMID 34199813]
- UBB+UBE2B complex activates [this gene product] [SIGNOR; PMID 34199813]
- UBB+UBE2C complex activates [this gene product] [SIGNOR; PMID 34199813]
- UBB+UBE2D1 complex activates [this gene product] [SIGNOR; PMID 34199813]
- UBB+UBE2D2 complex activates [this gene product] [SIGNOR; PMID 34199813]
- UBB+UBE2D3 complex activates [this gene product] [SIGNOR; PMID 34199813]
- UBB+UBE2D4 complex activates [this gene product] [SIGNOR; PMID 34199813]
- UBB+UBE2E1 complex activates [this gene product] [SIGNOR; PMID 34199813]
- UBB+UBE2E2 complex activates [this gene product] [SIGNOR; PMID 34199813]
- UBB+UBE2E3 complex activates [this gene product] [SIGNOR; PMID 34199813]
- UBB+UBE2G1 complex activates [this gene product] [SIGNOR; PMID 34199813]
- UBB+UBE2G2 complex activates [this gene product] [SIGNOR; PMID 34199813]
- UBB+UBE2H complex activates [this gene product] [SIGNOR; PMID 34199813]
- UBB+UBE2I complex activates [this gene product] [SIGNOR; PMID 34199813]
- UBB+UBE2J1 complex activates [this gene product] [SIGNOR; PMID 34199813]
- UBB+UBE2J2 complex activates [this gene product] [SIGNOR; PMID 34199813]
- UBB+UBE2K complex activates [this gene product] [SIGNOR; PMID 34199813]
- UBB+UBE2L3 complex activates [this gene product] [SIGNOR; PMID 34199813]
- UBB+UBE2L5 complex activates [this gene product] [SIGNOR; PMID 34199813]
- UBB+UBE2L6 complex activates [this gene product] [SIGNOR; PMID 34199813]
- UBB+UBE2M complex activates [this gene product] [SIGNOR; PMID 34199813]
- UBB+UBE2N complex activates [this gene product] [SIGNOR; PMID 34199813]
- UBB+UBE2NL complex activates [this gene product] [SIGNOR; PMID 34199813]
- UBB+UBE2Q1 complex activates [this gene product] [SIGNOR; PMID 34199813]
- UBB+UBE2Q2 complex activates [this gene product] [SIGNOR; PMID 34199813]
- UBB+UBE2R2 complex activates [this gene product] [SIGNOR; PMID 34199813]
- UBB+UBE2S complex activates [this gene product] [SIGNOR; PMID 34199813]
- UBB+UBE2T complex activates [this gene product] [SIGNOR; PMID 34199813]
- UBB+UBE2U complex activates [this gene product] [SIGNOR; PMID 34199813]
- UBB+UBE2V1 complex activates [this gene product] [SIGNOR; PMID 34199813]
- UBB+UBE2V2 complex activates [this gene product] [SIGNOR; PMID 34199813]
- UBB+UBE2W complex activates [this gene product] [SIGNOR; PMID 34199813]
- UBB+UBE2Z complex activates [this gene product] [SIGNOR; PMID 34199813]
- UBC+UBE2A complex activates [this gene product] [SIGNOR; PMID 34199813]
- UBC+UBE2B complex activates [this gene product] [SIGNOR; PMID 34199813]
- UBC+UBE2C complex activates [this gene product] [SIGNOR; PMID 34199813]
- UBC+UBE2D1 complex activates [this gene product] [SIGNOR; PMID 34199813]
- UBC+UBE2D2 complex activates [this gene product] [SIGNOR; PMID 34199813]
- UBC+UBE2D3 complex activates [this gene product] [SIGNOR; PMID 34199813]
- UBC+UBE2D4 complex activates [this gene product] [SIGNOR; PMID 34199813]
- UBC+UBE2E1 complex activates [this gene product] [SIGNOR; PMID 34199813]
- UBC+UBE2E2 complex activates [this gene product] [SIGNOR; PMID 34199813]
- UBC+UBE2E3 complex activates [this gene product] [SIGNOR; PMID 34199813]
- UBC+UBE2G1 complex activates [this gene product] [SIGNOR; PMID 34199813]
- UBC+UBE2G2 complex activates [this gene product] [SIGNOR; PMID 34199813]
- UBC+UBE2H complex activates [this gene product] [SIGNOR; PMID 34199813]
- UBC+UBE2I complex activates [this gene product] [SIGNOR; PMID 34199813]
- UBC+UBE2J1 complex activates [this gene product] [SIGNOR; PMID 34199813]
- UBC+UBE2J2 complex activates [this gene product] [SIGNOR; PMID 34199813]
- UBC+UBE2K complex activates [this gene product] [SIGNOR; PMID 34199813]
- UBC+UBE2L3 complex activates [this gene product] [SIGNOR; PMID 34199813]
- UBC+UBE2L5 complex activates [this gene product] [SIGNOR; PMID 34199813]
- UBC+UBE2L6 complex activates [this gene product] [SIGNOR; PMID 34199813]
- UBC+UBE2M complex activates [this gene product] [SIGNOR; PMID 34199813]
- UBC+UBE2N complex activates [this gene product] [SIGNOR; PMID 34199813]
- UBC+UBE2NL complex activates [this gene product] [SIGNOR; PMID 34199813]
- UBC+UBE2Q1 complex activates [this gene product] [SIGNOR; PMID 34199813]
- UBC+UBE2Q2 complex activates [this gene product] [SIGNOR; PMID 34199813]
- UBC+UBE2R2 complex activates [this gene product] [SIGNOR; PMID 34199813]
- UBC+UBE2S complex activates [this gene product] [SIGNOR; PMID 34199813]
- UBC+UBE2T complex activates [this gene product] [SIGNOR; PMID 34199813]
- UBC+UBE2U complex activates [this gene product] [SIGNOR; PMID 34199813]
- UBC+UBE2V1 complex activates [this gene product] [SIGNOR; PMID 34199813]
- UBC+UBE2V2 complex activates [this gene product] [SIGNOR; PMID 34199813]
- UBC+UBE2W complex activates [this gene product] [SIGNOR; PMID 34199813]
- UBC+UBE2Z complex activates [this gene product] [SIGNOR; PMID 34199813]
- Signalling regulators without a cited paper, each acts on [this gene product]: ATM [SPIKE]
- FOXP3 (Forkhead box protein P3) regulates transcription of [this gene product] [HTRIdb; PMID 20554955]
- SOX2 (Transcription factor SOX-2) represses transcription of [this gene product] [Pavlidis2021; PMID 25961934]
- hsa-miR-629-5p targets the mRNA of [this gene product] [miRTarBase; PMID 25381221]
- Phosphorylation at Tyr524 by ABL1 [PhosphoSite]
- Phosphorylation at Tyr610 by ABL1 [PhosphoSite]
- Phosphorylation at Tyr1048 by ABL1 [PhosphoSite]
- Binding partners, no direction known: [this gene product] [HINT, NetPath; PMID 12096914, 22196728, 16751102]

Intercellular roles and location: intracellular, receptor
NetPath pathways: Transforming growth factor beta (TGF-beta) receptor
SignaLink pathways: TGF

Target: TRIM33
Identifier: Q9UPN9
Protein name: E3 ubiquitin-protein ligase TRIM33